Compound: Mometasone furoate
KEGG compound C07817

Properties
  Formula: C27H30Cl2O6
  Exact mass: 520.1419
  Mol weight: 521.42

Comment
  Same as: D00690

Cross-references
  CAS: 83919-23-7
  PubChem: 10019
  PDB-CCD: MOF[PDBj]
  NIKKAJI: J258.527H
